Text mining of the figure suggests these Homo sapiens genes: FGFR1, EIF2AK3, ARAF, RAF1, MAPK3, FGF2, KDR, MAP2K1, MAP2K2, BRAF, FRS2, MAPK1, KRAS, NRAS, VEGFA, HRAS

Caption: Schematic of FGF and VEGF signaling network. Signaling is induced by the growth factors binding to their receptors, culminating with phosphorylation of ERK, through the MAPK cascade. MAPK signaling is initiated through the activation of Raf and FRS2 by VEGF and FGF, respectively. The FGF:HSGAG:FGFR1 complex dimerizes and leads to phosphorylation of FRS2 (pFRS2). VEGF binds VEGFR2 to activate Ras, forming Ras-GTP, which further activates Raf (aRaf). Both aRaf and pFRS2 are able to phosphorylate MEK at two sites, and doubly phosphorylated MEK (ppMEK) further phosphorylates ERK. ppERK provides negative feedback on the FGF pathway, as it promotes ubiquitination of FRS2 (FRS2u)
Paper: Mechanistic insight into activation of MAPK signaling by pro-angiogenic factors. Min Song, et al. BMC Syst Biol. 2018;12:145. PMC6307205, Fig. 1
Pathway figure: FGF and VEGF signaling network
